L-arginine biosynthesis in Brevibacillus brevis (strain 47 / JCM 6285 / NBRC 100599)

Class: Amino-acid biosynthesis

Regulator: Arginine repressor, gene argR (BBR47_23450), UniProt C0ZC13
  Location: Cytoplasm
  Function: Regulates arginine biosynthesis genes.

Sub-pathway: L-arginine from L-ornithine and carbamoyl phosphate
Step 2 of 3: Argininosuccinate synthase, gene argG (BBR47_52920), UniProt C0Z6S0, EC 6.3.4.5
  L-citrulline + L-aspartate + ATP = 2-(N(omega)-L-arginino)succinate + AMP + diphosphate + H(+) [RHEA:10932]
  Location: Cytoplasm
  Evidence for the pathway: by sequence model

Sub-pathway: N(2)-acetyl-L-ornithine from L-glutamate
Step 2 of 4: Acetylglutamate kinase, gene argB (BBR47_53020), UniProt C0Z6T0, EC 2.7.2.8
  N-acetyl-L-glutamate + ATP = N-acetyl-L-glutamyl 5-phosphate + ADP [RHEA:14629]
  Location: Cytoplasm
  Function: Catalyzes the ATP-dependent phosphorylation of N-acetyl-L-glutamate.
  Evidence for the pathway: by sequence model
Step 3 of 4: N-acetyl-gamma-glutamyl-phosphate reductase, gene argC (BBR47_53030), UniProt C0Z6T1, EC 1.2.1.38
  N-acetyl-L-glutamate 5-semialdehyde + phosphate + NADP(+) = N-acetyl-L-glutamyl 5-phosphate + NADPH + H(+) [RHEA:21588]
  Location: Cytoplasm
  Evidence for the pathway: by sequence model
